# condensin-2 complex subunit G2
KEGG ortholog K11492
Symbol: NCAPG2, LUZP5

Diseases:
Khan-Khan-Katsanis syndrome (H02707)

Functional classification:
KEGG Orthology (KO) > Brite Hierarchies > Protein families: genetic information processing > Chromosome and associated proteins
Chromosome and associated proteins > Eukaryotic type > Chromosome condensation proteins > Condensin II

Genes in model organisms:
Homo sapiens (human): NCAPG2
Mus musculus (house mouse): Ncapg2
Caenorhabditis elegans (nematode): capg-2
Arabidopsis thaliana (thale cress): HEB1
Rattus norvegicus (rat): Ncapg2
Danio rerio (zebrafish): ncapg2
Oryza sativa japonica (Japanese rice): 9270983

References:
Ono T et al. Differential contributions of condensin I and condensin II to mitotic chromosome architecture in vertebrate cells. Cell 115:109-21 (2003) doi:10.1016/S0092-8674(03)00724-4
